RHEA:25556: stemod-13(17)-ene synthase

Enzyme classification: EC 4.2.3.34, stemod-13(17)-ene synthase
Equation: 9alpha-copalyl diphosphate = stemod-13(17)-ene + diphosphate
Participants:
- 9alpha-copalyl diphosphate [5α,9β,10α-labda-8(20),13-dien-15-yl diphosphate(3−)]: CHEBI:58622; formula C20H33O7P2, charge -3; SMILES C=C1CC[C@H]2C(C)(C)CCC[C@]2(C)[C@@H]1CC/C(C)=C/COP(=O)([O-])OP(=O)([O-])[O-]
- stemod-13(17)-ene: CHEBI:50068; formula C20H32, charge 0; SMILES C=C1CC[C@@]23C[C@@H]1C[C@@H]2CC[C@H]1C(C)(C)CCC[C@@]13C
- diphosphate [diphosphate(3−)]: CHEBI:33019; formula HO7P2, charge -3; SMILES O=P([O-])([O-])OP(=O)([O-])O
Reaction SMILES (left to right): [H][C@@]12CCC(=C)[C@@H](CC/C(C)=C/COP(=O)([O-])OP(=O)([O-])[O-])[C@@]1(C)CCCC2(C)C>>[H][C@@]12CC[C@@]3([H])C(C)(C)CCC[C@]3(C)[C@@]13CCC(=C)[C@@H](C2)C3.O=P([O-])([O-])OP(=O)([O-])O
Status: approved, chemically balanced.
Gene Ontology function: GO:0034283 syn-stemod-13(17)-ene synthase activity
Cross-references: MetaCyc RXN-9291; KEGG R09116

Enzymes curated in Swiss-Prot (1 proteins, 1 organisms):
- Oryza sativa subsp. indica (Rice): KSL11, Stemod-13(17)-ene synthase (Q1AHB2)

Literature: PMID:16256063
